UMP biosynthesis via salvage pathway in Pyrobaculum islandicum (strain DSM 4184 / JCM 9189 / GEO3)

Class: Pyrimidine metabolism

Sub-pathway: UMP from uracil
Step 1 of 1: Uracil phosphoribosyltransferase, gene upp (Pisl_1643), UniProt A1RV13, EC 2.4.2.9
  UMP + diphosphate = 5-phospho-alpha-D-ribose 1-diphosphate + uracil [RHEA:13017]
  Cofactors: Mg(2+)
  Regulation: Allosterically activated by GTP.
  Function: Catalyzes the conversion of uracil and 5-phospho-alpha-D-ribose 1-diphosphate (PRPP) to UMP and diphosphate.
  Evidence for the pathway: by sequence model
